Organism: Mus musculus
Source: miRTarBase
Content: experimentally tested microRNA to target interactions; genes are those of the organism named

Weak evidence from HITS-CLIP, PMID 21258322 (6):
- Ddx19b (DEAD box helicase 19b)
- Ggps1 (geranylgeranyl diphosphate synthase 1)
- Samd7 (sterile alpha motif domain containing 7)
- Ncbp3 (nuclear cap binding subunit 3)
- Arhgef39 (Rho guanine nucleotide exchange factor 39)
- Ikbkg (inhibitor of kappaB kinase gamma)

Weak evidence from HITS-CLIP, PMID 23142080 (1):
Rnf169

Weak evidence from HITS-CLIP, PMID 23597149 (2):
Msl1, Iffo2

Weak evidence from HITS-CLIP, PMID 25083871 (1):
Mcc

microRNA: mmu-miR-3068-5p
